Pathway figure: Poricoic acid A attenuates renal fibrosis by inhibiting endoplasmic reticulum stress-mediated apoptosis
Paper: Poricoic acid A attenuates renal fibrosis by inhibiting endoplasmic
reticulum stress-mediated apoptosis. Hui Zhao, et al. Braz J Med Biol Res. 2024 Nov 25;57(NA). PMC11653467, F7
Automatic matches of the figure's words to Homo sapiens gene names (unchecked): XBP1, ATF6, ATF4, BAX

Caption: Diagram of the mechanism of poricoic acid A (PAA) against renal fibrosis by inhibiting endoplasmic reticulum stress (ERS)-mediated apoptosis. The underlying mechanism of PAA against renal fibrosis is associated with the inhibition of PERK-eIF2α-ATF4-CHOP signaling pathway and the consequent ERS-associated apoptosis. ER: Endoplasmic reticulum
